Model: WTX loss promotes GC proliferation and migration and is modulated by miR-20a-5p through the PI3K/AKT/mTOR pathway, ultimately leading to GC progression
Mir-20a-5p induced WTX deficiency promotes gastric cancer progressions through regulating PI3K/AKT signaling pathway. Jian Li, et al. J Exp Clin Cancer Res. 2020;39:212. PMC7545863, F7

Text mining of the figure suggests these Homo sapiens genes: AMER1, PIK3CA, PIK3CB, PIK3CD, PIK3CG, PIK3R3, PIK3R4, PIK3R5, PIK3R6, PIK3R1, PIK3R2, MTOR, RPS6KB1, RPS6KB2, AKT1, AKT2, AKT3, EIF4EBP1
